Automatic matches of the figure's words to Homo sapiens gene names (unchecked): EGFR, PTEN, ULK1, NDUFA13

Caption: The signaling cascades of autophagy in hepatocellular carcinoma cells (HCCs). The EGFR/IGF/MAPK signaling pathway downregulates the PI3K/mTORC1 pathway and upregulates the C-Jun and Ras/Raf pathways. On the other hand, the AMPK pathway induces autophagy through the phosphorylation of ULK1 and PSC1/PSC2. The NF-κB pathway induces autophagy by activating the Beclin1 and repressing the Bcl-2/X1. The P53 gene also activates autophagy and inhibits cell proliferation of HCC. Figure made with BioRender.com
Paper: Advancements in Utilizing Natural Compounds for Modulating Autophagy in Liver Cancer: Molecular Mechanisms and Therapeutic Targets. Md Ataur Rahman, et al. Cells. 2024 Jul;13(14). PMC11274515, F1
Pathway figure: Signaling cascades of autophagy in hepatocellular carcinoma cells (HCCs)
